MNXR161243: Phospholipid: diacylglycerol acyltransferase (16:1(9Z)/20:5(5Z,8Z,11Z,14Z,17Z)/20:4(5Z,8Z,11Z,14Z))

Reaction: 1,2-Diacyl-sn-glycerol(16:1(9Z)/20:5(5Z,8Z,11Z,14Z,17Z)) (MNXM1091529) + Phosphatidylethanolamine(14:0/20:4(5Z,8Z,11Z,14Z)) (MNXM1093842) = Triacylglycerol (16:1(9Z)/20:5(5Z,8Z,11Z,14Z,17Z)/20:4(5Z,8Z,11Z,14Z)) (MNXM1094209) + 1-tetradecanoyl-sn-glycero-3-phosphoethanolamine (MNXM1369092)
Not balanced or not checked.
Compounds:
- 1,2-Diacyl-sn-glycerol(16:1(9Z)/20:5(5Z,8Z,11Z,14Z,17Z)) (MNXM1091529; biggM:12dgr1619Z205n3)
- Phosphatidylethanolamine(14:0/20:4(5Z,8Z,11Z,14Z)) (MNXM1093842; biggM:pe140204n6)
- Triacylglycerol (16:1(9Z)/20:5(5Z,8Z,11Z,14Z,17Z)/20:4(5Z,8Z,11Z,14Z)) (MNXM1094209; biggM:tag1619Z205n3204n6)
- 1-tetradecanoyl-sn-glycero-3-phosphoethanolamine (MNXM1369092; chebi:84299), C19H40NO7P, charge 0, SMILES CCCCCCCCCCCCCC(=O)OC[C@@H](O)COP(=O)([O-])OCC[NH3+]

The same reaction in each source database:
- BiGG PLDAGAT_HDE_EPA_ARA_PE_9_c (Phospholipid: diacylglycerol acyltransferase (16:1(9Z)/20:5(5Z,8Z,11Z,14Z,17Z)/20:4(5Z,8Z,11Z,14Z))): 1-Acyl-sn-glycero-3-phosphoethanolamine (n-C14:0) + Triacylglycerol (16:1(9Z)/20:5(5Z,8Z,11Z,14Z,17Z)/20:4(5Z,8Z,11Z,14Z)) = 1,2-Diacyl-sn-glycerol(16:1(9Z)/20:5(5Z,8Z,11Z,14Z,17Z)) + Phosphatidylethanolamine(14:0/20:4(5Z,8Z,11Z,14Z))
